Relations of Homo sapiens UBE2Q1-AS1 in Comparative Toxicogenomics Database, through Pathway Commons

UBE2Q1-AS1 is affected by sodium arsenite [PMID 34032870].